CD247 (CD247 molecule)
Signalling relations curated in SPIKE. Organism: Homo sapiens.

- Upstream: PTPN6 inhibits (-) CD247 by dephosphorylation [Sozio 2004, PMID 14672952]
- Upstream: PTPN3 inhibits (-) CD247 by dephosphorylation [Sozio 2004, PMID 14672952]
- Upstream: LCK activates (+) CD247 by phosphorylation [Raab 1997, PMID 9047237]
- Upstream: FYN activates (+) CD247 by phosphorylation [Raab 1997, PMID 9047237]
- Interacts with: PTPN22 (IP) [PMID 16461343]; CD247 [PMID 2138083, 17055436]; CD247 [PMID 2138083, 17055436]; PTPN3 [PMID 14672952]; ZAP70 (IP) [PMID 8366117, 16189514]; UNC119 (IP) [PMID 14757743, 16189514]; TIRAP (IP) [PMID 16189514]; FYN (IP) [PMID 16713569]; CD2 (IP) [PMID 16189514]; STAT5B [PMID 8761298]; STAT5A (IP) [PMID 9880255, 16189514]; TRA (IP) [PMID 16189514]; TRAT1 (IP) [PMID 12176041, 16189514]; TFRC (IP) [PMID 16189514]; SHC1 (IP) [PMID 8761298, 16189514]; SLA2 [PMID 11891219]; SLA (IP) [PMID 14672952, 16189514]; DOCK2 [PMID 12176041]; JAK3 (IP) [PMID 11349123, 16189514]; CTLA4 [PMID 9856951]; LCK [PMID 8626561]